Organism: Gibberella zeae (strain ATCC MYA-4620 / CBS 123657 / FGSC 9075 / NRRL 31084 / PH-1) (Wheat head blight fungus) (Fusarium graminearum)

Sub-pathway: GDP-alpha-D-mannose from alpha-D-mannose 1-phosphate (GTP route)
Step 1 of 1: Mannose-1-phosphate guanyltransferase, gene MPG1, UniProt Q4I1Y5, EC 2.7.7.13
  alpha-D-mannose 1-phosphate + GTP + H(+) = GDP-alpha-D-mannose + diphosphate [RHEA:15229]
  Location: Cytoplasm
  Function: Involved in cell wall synthesis where it is required for glycosylation. Involved in cell cycle progression through cell-size checkpoint (By similarity).

Pathway: GDP-alpha-D-mannose biosynthesis (nucleotide-sugar biosynthesis) in Gibberella zeae (strain ATCC MYA-4620 / CBS 123657 / FGSC 9075 / NRRL 31084 / PH-1) (Wheat head blight fungus) (Fusarium graminearum).
